Pathway figure: Proposed degradation pathway of 1,4-dioxane
Paper: Degradation of 1,4-Dioxane and Cyclic Ethers by an Isolated Fungus. Kunichika Nakamiya, et al. Appl Environ Microbiol. 2005 Mar;71(3):1254-1258. PMC1065185, F4

Caption: Proposed degradation pathway of 1,4-dioxane. Glycolaldehyde, glyoxalate, and the TCA cycle are shown as references for the proposed pathway. M.W., molecular weight.
